EC 7.3.2.1: ABC-type phosphate transporter (BRENDA) (part 1 of 4)
MetaCyc pathways: arsenate detoxification I

Novak, R.; Cauwels, A.; Charpentier, E.; Tuomanen, E. Identification of a Streptococcus pneumoniae gene locus encoding proteins of an ABC phosphate transporter and a two-component regulatory system (1999), J. Bacteriol., 181, 1126-1133.
Organisms: Streptococcus pneumoniae
Natural substrates and products: ATP + H2O + phosphate/out -> ADP + phosphate + phosphate/in (the Pst system affects autolysis and transformation, it is most likely involved in a signalling pathway regulating the activity of the major pneumococcal autolysin)
Substrates and products: ATP + H2O + phosphate/out -> ADP + phosphate + phosphate/in

Bhatt, K.; Banerjee, S.K.; Chakraborti, P.K. Evidence that phosphate specific transporter is amplified in a fluoroquinoline resistant Mycobacterium smegmatis (2000), Eur. J. Biochem., 267, 4028-4032.
Organisms: Mycolicibacterium smegmatis
Protein: amplification in a fluoroquinone resistant organism
Natural substrates and products: ATP + H2O + phosphate/out -> ADP + phosphate + phosphate/in (involved in promoting drug efflux in the CIPr clone); ATP + H2O + phosphate/out -> ADP + phosphate + phosphate/in (involved in phosphate transport)
Substrates and products: ATP + H2O + phosphate/out -> ADP + phosphate + phosphate/in

Braibant, M.; Lefevre, P.; de Wit, L.; Ooms, J.; Peirs, P.; Huygen, K.; Wattiez, R.; Content, J. Identification of a second Mycobacterium tuberculosis gene cluster encoding protein of an ABC phosphate transporter (1996), FEBS Lett., 394, 206-212.
Organisms: Mycobacterium tuberculosis
Substrates and products: ATP + H2O + phosphate/out -> ADP + phosphate + phosphate/in
Cloning: genes pstS-3 and pstC-2

Chan, F.Y.; Torriani, A. PstB protein of the phosphate-specific transport system of Escherichia coli is an ATPase (1996), J. Bacteriol., 178, 3974-3977.
Organisms: Escherichia coli
Substrates and products: ATP + H2O + phosphate/out -> ADP + phosphate + phosphate/in
Variants: P123L (mutation in pstC, loss of phosphate transport activity); P123L/P166L (mutation in pstA, complete loss of phosphate transport activity); P132L (mutation in pstA, partial loss of phosphate uptake activity); P166L (mutation in pstA, partial loss of phosphate uptake activity); P183L (mutation in pstC, loss of phosphate transport activity)
Subunits: x * 30000, SDS-PAGE
Molecular weight: 30000 Da (x * 30000, SDS-PAGE)

Braibant, M.; Lefevre, P.; de Wit, L.; Peirs, P.; Ooms, J.; Huygen, K.; Andersen, A.B.; Content, J. A Mycobacterium tuberculosis gene cluster encoding proteins of a phosphate transporter homologous to the Escherichia coli Pst system (1996), Gene, 176, 171-176.
Organisms: Mycobacterium tuberculosis
Substrates and products: ATP + H2O + phosphate/out -> ADP + phosphate + phosphate/in
Subunits: calculation from nucleotide sequence, PstB is the ATP binding component, PstA/PstC are two hydrophobic subunits of phosphate permease belonging to the family of ABC transporters, PstS-1 is the phosphate binding subunit
Cloning: genes pstA-2, pstC-1 and pstB

Webb, D.C.; Rosenberg, H.; Cox, G.B. Mutational analysis of the Escherichia coli phosphate-specific transport sytem, a member of the traffic ATPase (or ABC) family of membrane transporters. A role for proline residues in transmembrane helices (1992), J. Biol. Chem., 267, 24661-24668.
Organisms: Escherichia coli
Substrates and products: ATP + H2O + phosphate/out -> ADP + phosphate + phosphate/in
Localisation: periplasm

Chakraborti, P.K.; Bhatt, K.; Banerjeee, S.K.; Misra, P. Role of an ABC importer in mycobacterial drug resistance (1999), Biosci. Rep., 19, 293-300.
Organisms: Mycolicibacterium smegmatis
Natural substrates and products: ATP + H2O + phosphate/out -> ADP + phosphate + phosphate/in (involved in phosphate transport); ATP + H2O + phosphate/out -> ADP + phosphate + phosphate/in (confers high levels of fluoroquinolone resistance in ciproflavin resistant colony CIPr)
Substrates and products: ATP + H2O + phosphate/out -> ADP + phosphate + phosphate/in

Cox, G.B.; Webb, D.; Godovac-Zimmermann, J.; Rosenberg, H.; Rosenberg, H. Specific amino acid residues in both the PstB and PstC proteins are required for phosphate transport by the Escherichia coli pst system (1989), J. Bacteriol., 171, 1531-1534.
Organisms: Escherichia coli
Substrates and products: ATP + H2O + phosphate/out -> ADP + phosphate + phosphate/in
Localisation: membrane (pstC gene encodes an integral membrane protein, pstC gene encodes a peripheral membrane protein, which carries a putative nucleotide-binding site)
Variants: E240Q (mutation in pstC, loss of phosphate transport through the pst system, alkaline phosphatase activity remains repressed); G48I (mutation in pstB, loss of phosphate transport through the Pst system and derepression of alkaline phosphatase activity); K49Q (mutation in pstB, loss of phosphate transport through the Pst system and derepression of alkaline phosphatase activity); R238Q (mutation in pstC, loss of phosphate transport through the pst system, alkaline phosphatase activity remains repressed); R238Q/E240Q (mutation in pstC, loss of phosphate transport through the pst system, alkaline phosphatase activity remains repressed)

Sarin, J.; Aggarwal, S.; Chaba, R.; Varshney, G.C.; Chakraborti, P.K. B-subunit of phosphate-specific transporter from Mycobacterium tuberculosis is a thermostable ATPase (2001), J. Biol. Chem., 276, 44590-44597.
Organisms: Escherichia coli, Mycobacterium tuberculosis, Mycobacterium tuberculosis H37Rv
Natural substrates and products: ATP + H2O + phosphate/out -> ADP + phosphate + phosphate/in (ATP-consuming import of phosphate) [Escherichia coli, Mycobacterium tuberculosis, Mycobacterium tuberculosis H37Rv]
Substrates and products: ATP + H2O + phosphate/out -> ADP + phosphate + phosphate/in [Escherichia coli, Mycobacterium tuberculosis, Mycobacterium tuberculosis H37Rv]; CTP + H2O + phosphate/out -> CDP + phosphate + phosphate/in [Mycobacterium tuberculosis, Mycobacterium tuberculosis H37Rv]; GTP + H2O + phosphate/out -> GDP + phosphate + phosphate/in [Mycobacterium tuberculosis, Mycobacterium tuberculosis H37Rv]
Metals and ions: no activation with Ca2+, Mg2+ [Mycobacterium tuberculosis]
Inhibitors (-): 5'-p-fluorosulfonylbenzoyl adenosine (pH 7.4, 30 min at 30°C, 1-3 mM) [Mycobacterium tuberculosis]; guanidine hydrochloride (5 min at 100°C, 8000 mM, significant reduction in the activity) [Mycobacterium tuberculosis]; Mn2+ (at room temperature) [Mycobacterium tuberculosis]; no inhibition with sodium azide, sodium orthovanadate and N-ethylmaleimide [Mycobacterium tuberculosis]
Ki: 0.4 mM for 5'-p-fluorosulfonylbenzoyl adenosine (pH 7.4, at 30°C) [Mycobacterium tuberculosis]
KM: 0.0239 mM for ATP (at 37 °C, pH 7.5) [Escherichia coli]; 0.0715 mM for ATP (at 37 °C, pH 7.5) [Mycobacterium tuberculosis]; 0.13 mM for CTP (at 37 °C, pH 7.5) [Mycobacterium tuberculosis]; 0.211 mM for GTP (at 37 °C, pH 7.5) [Mycobacterium tuberculosis]
Localisation: inclusion body [Escherichia coli, Mycobacterium tuberculosis]
Post-translational modification: no modification [Escherichia coli, Mycobacterium tuberculosis]
Variants: D188K (no ATP hydrolyzing ability) [Mycobacterium tuberculosis]
Subunits: dimer (PstB is the ATP-binding component, 2 * 30500, SDS-PAGE) [Mycobacterium tuberculosis]; PstB is the ATP binding component [Escherichia coli]
Molecular weight: 30500 Da (PstB is the ATP-binding component, 2 * 30500, SDS-PAGE) [Mycobacterium tuberculosis]; 69300 Da (gel filtration chromatography) [Mycobacterium tuberculosis]
pH range: 5-10 [Mycobacterium tuberculosis]
Thermal stability: 24-80 °C (pH 7.5, for 5 min, enzyme is heat-resistant) [Mycobacterium tuberculosis]; 37 °C (pH 7.5, for 5 min, substantial loss in the enzyme activity at temperatures above 37°C) [Escherichia coli]; 80 °C (pH 7.5) [Mycobacterium tuberculosis]; 80 °C (pH 7.5, between 30 and 60 min of heat, maximum loss of enzyme activity, 60% of initial value) [Escherichia coli]; 80 °C (pH 7.5, incubating for 15 min, proteins are precipitated) [Escherichia coli]; 80 °C (pH 7.5, thermal denaturation is evident within 5 min) [Escherichia coli]; 80 °C (pH 7.5,incubating for 15 min, hardly shows any aggregation and for 1 h, loss 11% of its initial enzyme activity) [Mycobacterium tuberculosis]
Cloning: overexpression in Escherichia coli [Mycobacterium tuberculosis]
Purification: by gel filtration chromatography using Superdex 200 column [Escherichia coli]; by gel permeation chromatography using Superdex 200 column [Mycobacterium tuberculosis]
Names used: phosphate-specific transporter [Escherichia coli, Mycobacterium tuberculosis]; Pst [Escherichia coli, Mycobacterium tuberculosis]

Vyas, N.K.; Vyas, M.N.; Quiocho, F.A. Crystal structure of M tuberculosis ABC phosphate transport receptor: specificity and charge compensation dominated by ion-dipole interactions (2003), Structure, 11, 765-774.
Organisms: Mycobacterium tuberculosis
Natural substrates and products: ATP + H2O + phosphate/out -> ADP + phosphate + phosphate/in (import of phosphate)
Localisation: cell wall (on the surface of the outer)
Post-translational modification: no modification
Molecular weight: 38000 Da (SDS-PAGE)
Crystal structure: MIR method
Names used: ABC phosphate transport receptor; phosphate-bound PstS-1; phosphate-specific transport substrate binding protein-1; Pst

Gupta, S.; Chakraborti, P.K.; Sarkar, D. Nucleotide-induced conformational change in the catalytic subunit of the phosphate-specific transporter from M. tuberculosis: implications for the ATPase structure (2005), Biochim. Biophys. Acta, 1750, 112-121.
Organisms: Mycobacterium tuberculosis
Protein: gene pstB
Natural substrates and products: ATP + H2O + phosphate/out -> ADP + phosphate + phosphate/in (the enzyme performs phosphate uptake energized by ATP hydrolysis)
Substrates and products: ATP + H2O + phosphate/out -> ADP + phosphate + phosphate/in (conformational and structural changes upon nucleotide binding analysis, overview)
Localisation: membrane
Subunits: tertiary structure of PstB, conformational and structural changes upon nucleotide binding analysis, structure modeling, overview
Names used: the enzyme belongs to the PstB-like ABC-family of permeases; phosphate-specific transporter; PstB

Leung, J.C.; Barac-Nieto, M.; Hering-Smith, K.; Silverstein, D.M. Expression of the rat renal PiT-2 phosphate transporter (2005), Horm. Metab. Res., 37, 265-269.
Organisms: Canis lupus familiaris, Didelphis virginiana, Rattus norvegicus
Protein: opossum [Didelphis virginiana]; Sprague-Dawley rats [Rattus norvegicus]
Natural substrates and products: the phosphate transporter PiT-2 is involved in developmental regulation in renal tubules [Rattus norvegicus]
Localisation: membrane [Canis lupus familiaris, Didelphis virginiana]; membrane (apical membrane of proximal renal tubule, PiT-2) [Rattus norvegicus]
Source tissue: kidney [Canis lupus familiaris, Didelphis virginiana]; kidney (PiT-2) [Rattus norvegicus]; MDCK cell (PiT-2: expression analysis) [Canis lupus familiaris]; OK cell (PiT-2: expression analysis) [Didelphis virginiana]; renal tubule (proximal, PiT-2: expression analysis in younger and older rats) [Rattus norvegicus]
Names used: Glvr-1 [Rattus norvegicus]; Na+-Pi transporter [Rattus norvegicus]; NaPi-2a [Rattus norvegicus]; phosphate transporter [Rattus norvegicus, Canis lupus familiaris, Didelphis virginiana]; Pi transporter [Rattus norvegicus, Canis lupus familiaris, Didelphis virginiana]; PiT-1 [Rattus norvegicus]; PiT-2 [Rattus norvegicus, Canis lupus familiaris, Didelphis virginiana]; Ram-1 [Rattus norvegicus]; sodium-dependent Pi transporter [Rattus norvegicus]

Yuan, Z.C.; Zaheer, R.; Finan, T.M. Regulation and properties of PstSCAB, a high-affinity, high-velocity phosphate transport system of Sinorhizobium meliloti (2006), J. Bacteriol., 188, 1089-1102.
Organisms: Sinorhizobium meliloti
Protein: alfalfa symbiont in root nodules, strain 1021, gene pstSCAB
Natural substrates and products: ATP + H2O + phosphate/out -> ADP + phosphate + phosphate/in (the enzyme is involved in the phosphate uptake system in the alfalfa symbiont Sinorhizobium meliloti, PhoB has regulatory function, overview)
Substrates and products: ATP + H2O + phosphate/out -> ADP + phosphate + phosphate/in (PstSCAB is specific for phosphate)
Metals and ions: Mg2+
Inhibitors (-): arsenate (96% inhibition at 0.04 mM); poor inhibition by ethyl phosphonate, methyl phosphonate, and aminoethyl phosphonate at 0.004-0.04 mM; potassium dihydrogen phosphate (96% inhibition at 0.04 mM)
KM: kinetics; 0.0002 mM for phosphate (PstSCAB, 30°C)
Localisation: membrane
Variants: mutation of pstC affects the PstSCAB phosphate transport system resulting in the PhoB-phenotype, overview
Temperature optimum: 30 °C (assay at)
Cloning: gene pstSCAB, the expression is regulated by PhoB, which binds to the pstSCAB promoter at two binding sites
Names used: PstSCAB

Fischer, R.J.; Oehmcke, S.; Meyer, U.; Mix, M.; Schwarz, K.; Fiedler, T.; Bahl, H. Transcription of the pst operon of Clostridium acetobutylicum is dependent on phosphate concentration and pH (2006), J. Bacteriol., 188, 5469-5478.
Organisms: Clostridium acetobutylicum
Protein: ATCC 824, four pst genes within the pst operon
Natural substrates and products: ATP + H2O + phosphate/out -> ADP + phosphate + phosphate/in (the enzyme performs phosphate uptake energized by ATP hydrolysis)
Substrates and products: ATP + H2O + phosphate/out -> ADP + phosphate + phosphate/in
Metals and ions: Mg2+
Localisation: membrane
pH optimum: expression of the pst genes is 8fold better at pH 5.8 compared to pH 4.5
Cloning: cloning of genes pstS, pstC, pstA, and pstB from the pst operon, genetic architecture, DNA and amino acid sequence determination and analysis, expression analysis in cells
Names used: the enzyme belongs to the Pst ABC-type permease family; Pst

Gebhard Susann, G.S.; Tran Sieu , T.S.; Cook Gregory , C.G. The Phn system of Mycobacterium smegmatis: a second high-affinity ABC-transporter for phosphate (2006), Microbiology, 152, 3453-3465.
Organisms: Mycolicibacterium smegmatis, Mycolicibacterium smegmatis SG34
Protein: genes pstS and phnD [Mycolicibacterium smegmatis, Mycolicibacterium smegmatis SG34]
Natural substrates and products: ATP + H2O + phosphate/out -> ADP + phosphate + phosphate/in (the organism possesses two different high-affinity phosphate ABC transporter systems, the Pst system, with isozymes PstS1 and PstS2, and the Phn system, overview) [Mycolicibacterium smegmatis, Mycolicibacterium smegmatis SG34]
Substrates and products: ATP + H2O + phosphate/out -> ADP + phosphate + phosphate/in [Mycolicibacterium smegmatis, Mycolicibacterium smegmatis SG34]
Metals and ions: Mg2+ [Mycolicibacterium smegmatis]
Activators (+): phosphate-limitation induces expression of phnD and pstS [Mycolicibacterium smegmatis]
Inhibitors (-): arsenate (strong inhibition) [Mycolicibacterium smegmatis]; methylphosphonate (competitive, partial inhibition of phosphate transport activity, overview) [Mycolicibacterium smegmatis]; phosphite (competitive, partial inhibition of phosphate transport activity, overview) [Mycolicibacterium smegmatis]; phosphonate (competitive, partial inhibition of phosphate transport activity, overview) [Mycolicibacterium smegmatis]
KM: phosphate transport kinetics in whole wild-type and mutant cells, overview [Mycolicibacterium smegmatis]
Localisation: membrane [Mycolicibacterium smegmatis]
Variants: construction of deletion mutants, mutation of either pstS and phnD leads to impaired cell growth in minimal medium, the cells are only viable in high phosphate concentrated medium [Mycolicibacterium smegmatis]
pH optimum: 7.5 (assay at) [Mycolicibacterium smegmatis]
Temperature optimum: 37 °C (assay at) [Mycolicibacterium smegmatis]
Cloning: pst and phn operons, the Phn system is encoded by a three-gene operon, DNA and amino acid sequence determinations and analysis, genomic organization, expression analyis of pstS and phnD, overview [Mycolicibacterium smegmatis]
Names used: high-affinity phosphate ABC-transporter [Mycolicibacterium smegmatis]; Phn [Mycolicibacterium smegmatis]; Pst [Mycolicibacterium smegmatis]

Soualhine, H.; Brochu, V.; Menard, F.; Papadopoulou, B.; Weiss, K.; Bergeron, M.G.; Legare, D.; Drummelsmith, J.; Ouellette, M. A proteomic analysis of penicillin resistance in Streptococcus pneumoniae reveals a novel role for PstS, a subunit of the phosphate ABC transporter (2005), Mol. Microbiol., 58, 1430-1440.
Organisms: Streptococcus pneumoniae
Protein: wild-type strain R6, ATCC BAA-255, R6 muant strains, and diverse clinical isolates, overview, gene pstS
Natural substrates and products: PstS is involved in penicillin resistance of Streptococcus pneumoniae
Localisation: membrane
Source tissue: expression analysis in wild-type strain R6, R6 muant strains, and diverse clinical isolates, overview
Subunits: x * 30000-31000, PstS substrate-binding subunit, SDS-PAGE
pI: 6.3 (PstS substrate-binding subunit, isoelectric focusing)
Cloning: pstS expression analysis in wild-type strain R6, R6 muant strains, and diverse clinical isolates, overview
Names used: phosphate ABC transporter; PstS

Hase, A.; Nishikoori, M.; Okuyama, H. Induction of high affinity phosphate transporter in the duckweed Spirodela oligorrhiza (2004), Physiol. Plant., 120, 271-279.
Organisms: Landoltia punctata
Protein: duckweed
Natural substrates and products: ATP + H2O + phosphate/out -> ADP + phosphate + phosphate/in (the enzyme performs phosphate uptake energized by ATP hydrolysis)
Substrates and products: ATP + H2O + phosphate/out -> ADP + phosphate + phosphate/in
Activators (+): phosphate deficient growth conditions increase the enzyme activity 50fold due to reduced Km for phosphate and higher coupling efficiency between ATP hydrolysis and proton pumping in phosphate-deficient plants
Inhibitors (-): carbonylcyanide 3-chlorophenylhydrazone (inhibits phosphate uptake in vivo)
Localisation: plasma membrane
Names used: high affinity phosphate transporter; high affinity Pi transporter

Gonzalez, E.; Solano, R.; Rubio, V.; Leyva, A.; Paz-Ares, J. Phosphate transporter traffic facilitator1 is a plant-specific SEC12-related protein that enables the endoplasmic reticulum exit of a high-affinity phosphate transporter in Arabidopsis (2005), Plant Cell, 17, 3500-3512.
Organisms: Arabidopsis thaliana
Protein: gene PHT1
Natural substrates and products: ATP + H2O + phosphate/out -> ADP + phosphate + phosphate/in; the enzyme plays an important role in phosphate acquisition and remobilization in plants, its activity is regulated by the phosphate transporter traffic facilitator 1, PHF1, enabling the endoplasmic reticulum exit of the enzyme, mechanism, phf1-deficient phenotypes, overview
Substrates and products: the enzyme binds to phosphate transporter traffic facilitator 1, PHF1, a SEC12-related plant-specific protein
Metals and ions: Mg2+
Localisation: plasma membrane
Source tissue: flower; leaf (senescent); ubiquitous expression of PHT1; root
Names used: high-affinity phosphate transporter; phosphate transporter1; PHT1

Nagy, R.; Karandashov, V.; Chague, V.; Kalinkevich, K.; Tamasloukht, M.; Xu, G.; Jakobsen, I.; Levy, A.A.; Amrhein, N.; Bucher, M. The characterization of novel mycorrhiza-specific phosphate transporters from Lycopersicon esculentum and Solanum tuberosum uncovers functional redundancy in symbiotic phosphate transport in solanaceous species (2005), Plant J., 42, 236-250.
Organisms: Solanum lycopersicum, Solanum tuberosum
Protein: PT4 (Q563I3) (PT4) [Solanum lycopersicum]; PT5 (Q563I1) (PT4) [Solanum tuberosum]
Natural substrates and products: PT4 is invlved in nutrient supply by mycorrhiza and mycorrhiza-specific phosphate transport in Solanaceae plants, regulation, overview, comparison to other Pht1 family phosphate transporters in mycorrhizal Pi transport [Solanum tuberosum, Solanum lycopersicum]
Source tissue: PT4 expression analysis, no expression in non-mycorrhizal roots, shoots, and leaves [Solanum tuberosum, Solanum lycopersicum]; mycorrhiza (specific) [Solanum tuberosum, Solanum lycopersicum]
Variants: PT4-deficient transgenic mutant tomato plants show a reduced number of roots and shorter lateral roots, overview [Solanum lycopersicum]
Cloning: PT4, DNA and amino acid sequence determination and analysis, phylogenetic analysis, expression analysis, expression and complementation in yeast mutant PAM2 [Solanum tuberosum]; PT4, single copy gene, DNA and amino acid sequence determination and analysis, phylogenetic analysis, expression analysis, expression and complementation in yeast mutant PAM2 [Solanum lycopersicum]
Names used: the enzyme belongs to the Pht1 family of plant phosphate transporters [Solanum tuberosum, Solanum lycopersicum]; mycorrhiza-specific phosphate transporter [Solanum tuberosum, Solanum lycopersicum]; PT4 [Solanum tuberosum, Solanum lycopersicum]

Li, X.; Yang, H.Y.; Giachelli, C.M. Role of the sodium-dependent phosphate cotransporter, Pit-1, in vascular smooth muscle cell calcification (2006), Circ. Res., 98, 905-912.
Organisms: Homo sapiens
Natural substrates and products: ATP + H2O + phosphate/out -> ADP + phosphate + phosphate/in (Pit-1 is required for elevated phosphate-induced osteogenic gene expression in human smooth muscle cells, role of the sodium-dependent phosphate cotransporter, Pit-1, in vascular smooth muscle cell calcification, overview)
Substrates and products: ATP + H2O + phosphate/out -> ADP + phosphate + phosphate/in
Localisation: membrane
Source tissue: vascular smooth muscle cell (expression of Pit-1 and Pit-2, Pit-1 is not a component of matrix vesicles or apoptotic bodies, expression analysis, Pit-1 is the predominant sodium-dependent phosphate cotransporter, overview)
Variants: smooth muscle cells expressing small interfering RNA show decreased Pit-1 mRNA and protein levels and reduced sodium-dependent phosphate transport activity compared with the control transduced cells, phosphate-induced smooth muscle cell calcification is significantly inhibited in smooth muscle cell-siRNA, and the siRNA-cells are not less susceptible to cell death than cells containing normal levels of Pit-1, overexpression of murine wild-type Pit-1 restores phosphate uptake and phosphate-induced calcification in human Pit-1 deficient cells, overview
Cloning: overexpression of Pit-1 in immortalized human aortic smooth muscle cells
Names used: PiT-1; sodium-dependent phosphate cotransporter; type III sodium-dependent phosphate cotransporter

Jacobsen, S.M.; Lane, M.C.; Harro, J.M.; Shirtliff, M.E.; Mobley, H.L. The high-affinity phosphate transporter Pst is a virulence factor for Proteus mirabilis during complicated urinary tract infection (2008), FEMS Immunol. Med. Microbiol., 52, 180-193.
Organisms: Proteus mirabilis, Proteus mirabilis HI4320
Protein: the enzyme is encoded by genes pstS and pstA of the pst operon, pstSCAB-phoU [Proteus mirabilis, Proteus mirabilis HI4320]
Natural substrates and products: ATP + H2O + phosphate/out -> ADP + phosphate + phosphate/in [Proteus mirabilis, Proteus mirabilis HI4320]; the high-affinity phosphate transporter Pst is a virulence factor for Proteus mirabilis during complicated urinary tract infection, overview [Proteus mirabilis, Proteus mirabilis HI4320]
Inhibitors (-): genes pstS and pstA expression is regulated by the two-component regulatory system PhoBR and is repressed until times of phosphate starvation [Proteus mirabilis]
Localisation: inner membrane (PstA, a inner membrane permease) [Proteus mirabilis]; periplasm (PstS, periplasmic phosphate binding protein) [Proteus mirabilis]
Variants: the normal suppression of enzyme expression by the two-component regulatory system PhoBR is relieved in pstS-Tn5 and pstA-Tn5 mutants, which constitutively produce AP regardless of growth conditions, pst mutants show no significant growth defects during the independent culture or coculture studies in rich medium, phosphate-limiting minimal salts medium, or human urine. Mutants complemented with the complete pst operon repress AP synthesis in vitro and colonize the mouse bladder in numbers comparable to the wild-type strain HI4320, overview [Proteus mirabilis]
Cloning: DNA and amino acid sequence determination of the pst operon, genes pstS and pstA expression is regulated by the two-component regulatory system PhoBR and is repressed until times of phosphate starvation [Proteus mirabilis]
Names used: high-affinity phosphate transporter [Proteus mirabilis]; Pst [Proteus mirabilis]

Nagy, R.; Vasconcelos, M.J.; Zhao, S.; McElver, J.; Bruce, W.; Amrhein, N.; Raghothama, K.G.; Bucher, M. Differential regulation of five Pht1 phosphate transporters from maize (Zea mays L.) (2006), Plant Biol., 8, 186-197.
Organisms: Zea mays
Protein: Q49B42, Q49B43, Q49B44, Q49B45, Q49B46, pht1-6 (Q5CC71) (Q49B42: Pht1-5; five genes encoding Pht1 phosphate transporters, mycorrhiza-inducible genes; Q49B43: Pht1-4; five genes encoding Pht1 phosphate transporters, mycorrhiza-inducible genes; Q49B44: Pht1-3; five genes encoding Pht1 phosphate transporters, mycorrhiza-inducible genes; Q49B45: Pht1-2; five genes encoding Pht1 phosphate transporters, mycorrhiza-inducible genes; Q49B46: Pht1-1; five genes encoding Pht1 phosphate transporters, mycorrhiza-inducible genes; pht1-6 (Q5CC71): Pht1-6; five genes encoding Pht1 phosphate transporters, mycorrhiza-inducible genes)
Natural substrates and products: ATP + H2O + phosphate/out -> ADP + phosphate + phosphate/in; differential regulation of the five gene encoding Pht1 phosphate transporters in Zea mays, involvement of the encoded proteins in diverse processes, including phosphate uptake from soil and transport at the symbiotic interface in mycorrhizas, phosphate (re)translocation in the shoot, and phosphate uptake during pollen tube growth, overview
Activators (+): mycorrhiza induces enzyme expression
Source tissue: leaf (of mycorrhiza plants and non-mycorrhiza plants); pollen; root (of mycorrhiza plants and non-mycorrhiza plants)
Subunits: x * 56100, sequence calculation, Pht1-5; x * 58300, sequence calculation, Pht1-3; x * 58400, sequence calculation, Pht1-4; x * 58800, sequence calculation, Pht1-1; x * 58800, sequence calculation, Pht1-2; x * 60600, sequence calculation, Pht1-6
Molecular weight: 56100 Da (x * 56100, sequence calculation, Pht1-5); 58300 Da (x * 58300, sequence calculation, Pht1-3); 58400 Da (x * 58400, sequence calculation, Pht1-4); 58800 Da (x * 58800, sequence calculation, Pht1-1); 58800 Da (x * 58800, sequence calculation, Pht1-2); 60600 Da (x * 60600, sequence calculation, Pht1-6)
pI: 7.1 (sequence calculation, Pht1-4); 7.6 (sequence calculation, Pht1-1); 7.6 (sequence calculation, Pht1-2); 7.6 (sequence calculation, Pht1-3); 8.2 (sequence calculation, Pht1-6); 8.8 (sequence calculation, Pht1-5)
Cloning: gene pht1-1, computational DNA and amino acid sequence determination and analysis, phylogenetic analysis, expression pattern and regulation, overview; gene pht1-2, computational DNA and amino acid sequence determination and analysis, phylogenetic analysis, expression pattern and regulation, overview; gene pht1-3, computational DNA and amino acid sequence determination and analysis, phylogenetic analysis, expression pattern and regulation, overview; gene pht1-4, computational DNA and amino acid sequence determination and analysis, phylogenetic analysis, expression pattern and regulation, overview; gene pht1-5, computational DNA and amino acid sequence determination and analysis, phylogenetic analysis, expression pattern and regulation, overview; gene pht1-6, computational DNA and amino acid sequence determination and analysis, phylogenetic analysis, expression pattern and regulation, overview
Names used: phosphate transporter; PHT1

Xiao, K.; Liu, J.; Dewbre, G.; Harrison, M.; Wang, Z.Y. Isolation and characterization of root-specific phosphate transporter promoters from Medicago truncatula (2006), Plant Biol., 8, 439-449.
Organisms: Medicago truncatula
Protein: MtPT1 (O22301), MTR_1g043290 (O22302) (MtPT1 (O22301): PT1; gene PT1; MTR_1g043290 (O22302): PT2; gene PT2)
Source tissue: root
Variants: construction of promoter deletion mutants
Cloning: gene PT1, isolation of root-specific promoter sequence of gene PT1 by utilizing the gene-space sequence information, root-specific expression of GFP-tagged GUS-fusion enzymes in Arabidopsis thaliana and in transgenic roots of Medicago truncatula using the Agrobacterium tumefaciens transfection system, expression patterns, overview; gene PT2, isolation of root-specific promoter sequence of gene PT2 by screening of a genomic library, root-specific expression of GFP-tagged GUS-fusion enzymes in Arabidopsis thaliana and in transgenic roots of Medicago truncatula using the Agrobacterium tumefaciens transfection system, expression patterns, overview
Names used: phosphate transporter 1; phosphate transporter 2; PT1; PT2

Catarecha, P.; Segura, M.D.; Franco-Zorrilla, J.M.; Garcia-Ponce, B.; Lanza, M.; Solano, R.; Paz-Ares, J.; Leyva, A. A mutant of the Arabidopsis phosphate transporter PHT1;1 displays enhanced arsenic accumulation (2007), Plant Cell, 19, 1123-1133.
Organisms: Arabidopsis thaliana, Saccharomyces cerevisiae
Protein: gene pht1;1 [Arabidopsis thaliana]; strainPAM1, gene PHO84 [Saccharomyces cerevisiae]
Natural substrates and products: ATP + H2O + phosphate/out -> ADP + phosphate + phosphate/in [Saccharomyces cerevisiae, Arabidopsis thaliana]; the exceptional toxicity of arsenate, As(V), is derived from its close chemical similarity to phosphate, which allows the metalloid to be easily incorporated into plant cells through the high-affinity Pi transport system [Arabidopsis thaliana]
Inhibitors (-): arsenic acid (As(V) represses the activation of genes specifically involved in Pi uptake, while inducing others transcriptionally regulated by As(V), suggesting that converse signaling pathways are involved in plant responses to As(V) and low phosphate availability, As(V) downregulates genes transcriptionally regulated by Pi starvation, being particularly efficient in the repression of the Pi/As(V) uptake system. The repression occurs conversely to the activation of As(V)-responsive genes, overview) [Arabidopsis thaliana]; arsenic acid (As(V) downregulates genes transcriptionally regulated by Pi starvation, being particularly efficient in the repression of the Pi/As(V) uptake system. The repression occurs conversely to the activation of As(V)-responsive genes, overview) [Saccharomyces cerevisiae]
Localisation: membrane [Saccharomyces cerevisiae, Arabidopsis thaliana]
Source tissue: root [Arabidopsis thaliana]; root hair [Arabidopsis thaliana]
Variants: overexpression of the s(V)-tolerant missense mutant pht1;1-3 results in decreased phosphate content and enhanced arsenic accumulation, the mutant accumulates double the arsenic found in wild-type plants, the As(V) tolerance phenotypes are enhanced in the pht1;1-3 expressor lines, pht1;1-3 exhibits a constitutive phosphate starvation response, overview [Arabidopsis thaliana]; strain PAM1 is transformed with PHO84pht1;1-3, a mutagenized version of the PHO84 cDNA, encoding a Gly-to-Glu mutation identical to the one present in the Arabidopsis thaliana pht1;1-3 allele. In the presence of 550 mM Pi, cells expressing PHO84pht1;1-3 exhibits more phosphatase activity than cells transformed with either PHO84 cDNA or the empty vector PAM1, the rate of Pi and As(V) transport in cells expressing PHO84pht1;1-3 is significantly lower than in the original PAM1, overview [Saccharomyces cerevisiae]
Cloning: gene PHO84, DNA and amino acid sequence determination and analysis, expression analysis [Saccharomyces cerevisiae]; gene PHT1;1 mapped to locus to chromosome V, expression analysis, overview [Arabidopsis thaliana]
Names used: high-affinity Pi transporter [Saccharomyces cerevisiae]; Pho84p [Saccharomyces cerevisiae]; phosphate transporter [Arabidopsis thaliana]; PHT1;1 [Arabidopsis thaliana]; Pi transporter [Saccharomyces cerevisiae]